Doxycycline
Danio rerio, Comparative Toxicogenomics Database, MeSH D004318

Interactions in context:
- [Ciprofloxacin co-treated with Ofloxacin co-treated with Norfloxacin co-treated with Enrofloxacin co-treated with Chlortetracycline co-treated with Doxycycline] results in increased activity of ACHE protein (PMID 28496033)
- [Ciprofloxacin co-treated with Ofloxacin co-treated with Norfloxacin co-treated with Enrofloxacin co-treated with Chlortetracycline co-treated with Doxycycline] results in increased expression of AHRRA mRNA (PMID 28496033)
- [Ciprofloxacin co-treated with Ofloxacin co-treated with Norfloxacin co-treated with Enrofloxacin co-treated with Chlortetracycline co-treated with Doxycycline] affects the expression of CKMA mRNA (PMID 28496033)
- [Ciprofloxacin co-treated with Ofloxacin co-treated with Norfloxacin co-treated with Enrofloxacin co-treated with Chlortetracycline co-treated with Doxycycline] results in decreased expression of CYP3A65 mRNA (PMID 28496033)

Effects on cell and tissue processes:
- [Ciprofloxacin co-treated with Ofloxacin co-treated with Norfloxacin co-treated with Enrofloxacin co-treated with Chlortetracycline co-treated with Doxycycline] results in increased creatine kinase activity, in Muscles (PMID 28496033)
- [Ciprofloxacin co-treated with Ofloxacin co-treated with Norfloxacin co-treated with Enrofloxacin co-treated with Chlortetracycline co-treated with Doxycycline] affects creatinine metabolic process, in Muscles (PMID 28496033)
- [Ciprofloxacin co-treated with Ofloxacin co-treated with Norfloxacin co-treated with Enrofloxacin co-treated with Chlortetracycline co-treated with Doxycycline] results in decreased determination of adult lifespan (PMID 28496033)
- [Ciprofloxacin co-treated with Ofloxacin co-treated with Norfloxacin co-treated with Enrofloxacin co-treated with Chlortetracycline co-treated with Doxycycline] affects developmental process, in Embryo, Nonmammalian, Yolk Sac (PMID 28496033)
- [Ciprofloxacin co-treated with Ofloxacin co-treated with Norfloxacin co-treated with Enrofloxacin co-treated with Chlortetracycline co-treated with Doxycycline] affects developmental process, in Embryo, Nonmammalian, Pericardium (PMID 28496033)
- [Ciprofloxacin co-treated with Ofloxacin co-treated with Norfloxacin co-treated with Enrofloxacin co-treated with Chlortetracycline co-treated with Doxycycline] affects developmental process, in Embryo, Nonmammalian, Hair Cells, Auditory, Inner (PMID 28496033)
- [Ciprofloxacin co-treated with Ofloxacin co-treated with Norfloxacin co-treated with Enrofloxacin co-treated with Chlortetracycline co-treated with Doxycycline] results in increased endoplasmic reticulum disassembly, in Liver, Hepatocytes, Endoplasmic Reticulum, Rough (PMID 28496033)
- [Ciprofloxacin co-treated with Ofloxacin co-treated with Norfloxacin co-treated with Enrofloxacin co-treated with Chlortetracycline co-treated with Doxycycline] results in decreased hatching (PMID 28496033)
- [Ciprofloxacin co-treated with Ofloxacin co-treated with Norfloxacin co-treated with Enrofloxacin co-treated with Chlortetracycline co-treated with Doxycycline] results in increased lipid catabolic process, in Liver (PMID 28496033)
- [Ciprofloxacin co-treated with Ofloxacin co-treated with Norfloxacin co-treated with Enrofloxacin co-treated with Chlortetracycline co-treated with Doxycycline] results in increased lipid droplet formation, in Liver, Hepatocytes (PMID 28496033)
- [Ciprofloxacin co-treated with Ofloxacin co-treated with Norfloxacin co-treated with Enrofloxacin co-treated with Chlortetracycline co-treated with Doxycycline] results in increased lysosome organization, in Liver, Hepatocytes (PMID 28496033)
- [Ciprofloxacin co-treated with Ofloxacin co-treated with Norfloxacin co-treated with Enrofloxacin co-treated with Chlortetracycline co-treated with Doxycycline] results in decreased mitochondrion organization, in Muscle, Skeletal (PMID 28496033)
- [Ciprofloxacin co-treated with Ofloxacin co-treated with Norfloxacin co-treated with Enrofloxacin co-treated with Chlortetracycline co-treated with Doxycycline] results in decreased mitochondrion organization, in Liver, Hepatocytes (PMID 28496033)
- [Ciprofloxacin co-treated with Ofloxacin co-treated with Norfloxacin co-treated with Enrofloxacin co-treated with Chlortetracycline co-treated with Doxycycline] results in decreased sarcomere organization, in Muscle, Skeletal (PMID 28496033)
- [Ciprofloxacin co-treated with Ofloxacin co-treated with Norfloxacin co-treated with Enrofloxacin co-treated with Chlortetracycline co-treated with Doxycycline] results in decreased sperm motility, in Spermatozoa (PMID 28496033)
